# Hexylcaine
Organism: Homo sapiens

Receptors in cell-cell communication lists:
- SCN10A (Sodium channel protein type 10 subunit alpha): listed by MetaLinksDB; metabolite inhibition; score 800
- SCN5A (Sodium channel protein type 5 subunit alpha): listed by MetaLinksDB; metabolite inhibition; score 800